microRNA: hsa-miR-6733-3p
Species: Mus musculus
Database: miRTarBase
Content: experimentally tested microRNA to target interactions; genes are those of the organism named

Weak evidence from HITS-CLIP聽, PMID 24038734 (1):
- Matcap1 (microtubule associated tyrosine carboxypeptidase 1)
